HTS 466284
Danio rerio, Comparative Toxicogenomics Database, MeSH C506615

HTS 466284 affects the expression of mRNA:
- per1b (PMID 29940038)

Effects on cell and tissue processes:
- HTS 466284 affects circadian regulation of gene expression, in Embryo, Nonmammalian, Fibroblasts, Cell Line (PMID 29940038)
- HTS 466284 affects circadian regulation of gene expression, in Embryo, Nonmammalian (PMID 29940038)
- [HTS 466284 affects circadian regulation of gene expression] which affects the expression of PER1B mRNA, in Embryo, Nonmammalian, Fibroblasts, Cell Line (PMID 29940038)
- [HTS 466284 affects circadian regulation of gene expression] which affects the expression of PER1B mRNA, in Embryo, Nonmammalian (PMID 29940038)
- HTS 466284 affects circadian rhythm, in Embryo, Nonmammalian (PMID 29940038)
- [HTS 466284 affects circadian rhythm] which affects locomotion involved in locomotory behavior, in Embryo, Nonmammalian (PMID 29940038)
